Relations of Homo sapiens KCNIP2 in PathBank, through Pathway Commons
These relations were computed from reaction records, so a cited paper may support only one of the underlying steps.

KCNIP2 catalyses a step that follows the step catalysed by SLC12A1 [PMID 7629105, 8640224, 9023774, 9230439, 9452476, 9831708 and 53 more].
KCNIP2 catalyses a step that precedes the step catalysed by SLC12A1 [PMID 7629105, 8640224, 9023774, 9230439, 9355073, 9452476 and 55 more].